Simplified diagram illustrating the mTOR signaling pathway
Reduced phosphorylation of the mTOR signaling pathway components in the amygdala of rats exposed to chronic stress. Agata Chandran, et al. Prog Neuropsychopharmacol Biol Psychiatry. ;40:240-245. PMC3519947, F1

Simplified diagram illustrating the mTOR signaling pathway. Neuronal receptors (NMDAR, mGluR5, TrkB) increase intracellular [Ca2+] and in turn activate PI3K, PDK1, Akt, and mTOR. Akt can be activated by PDK1 and by ERK1/2. Activated mTOR phosphorylates p70S6K followed by p70S6K-induced phosphorylation of S6 and eIF-4B, which promotes the initiation of protein translation. mTOR also phosphorylates and inactivates 4E-BP, reducing its affinity for eIF-4E and releasing eIF-4E to facilitate translation initiation. Abbreviations: Akt, Akt/protein kinase-B; AMPA, α-amino-3-hydroxyl-5-methyl-4-isoxazole-propionic acid receptor; ERK, extra cellular signal-regulated kinase; eIF-4B, eukaryotic translation initiation factor 4B; eIF-4E, eukaryotic translation initiation factor 4E; GluR1, α-amino-3-hydroxyl-5-methyl-4-isoxazole-propionic acid receptor subunit 1; mGluR, metabotropic glutamate receptor; mTOR, mammalian target of rapamycin; NMDA, N-methyl-D-aspartate receptor; PDK1, phosphoinositide – dependent kinase 1; PI3K, phosphoinositide-3 kinase; PSD-95, postsynapticdensity protein-95 kDa; p70S6K, 70-kDa ribosomal protein S6 kinase; S6, ribosomal protein S6 - a component of the 40S ribosomal subunit; TrkB, Tyrosine kinase-B receptor; 4E-BP, eukaryotic translation initiation factor 4E-binding protein.

Text mining of the figure suggests these Homo sapiens genes: PSD, PDK1, MTOR
